MNXR184515: reaction in the MetaNetX namespace

Reaction: diphosphate + O-[S-5-hexenoylpantetheine-4'-phosphoryl]serine residue + AMP = ATP + delta-hexenoic acid + ACP
Not balanced or not checked.
Compounds:
- diphosphate (MNXM11; chebi:33019), HO7P2, charge -3, SMILES [H]OP(=O)([O-])OP(=O)([O-])[O-]
- O-[S-5-hexenoylpantetheine-4'-phosphoryl]serine residue (MNXM147001; chebi:86298), C20H33N3O9PS*2, charge -1, SMILES [*]N[C@@H](COP(=O)([O-])OCC(C)(C)[C@@H](O)C(=O)NCCC(=O)NCCSC(=O)CCCC=C)C([*])=O
- AMP (MNXM728294; chebi:456215), C10H12N5O7P, charge -2, SMILES NC1=NC=NC2=C1N=CN2[C@@H]1O[C@H](COP(=O)([O-])[O-])[C@@H](O)[C@H]1O
- ATP (MNXM3; chebi:30616), C10H12N5O13P3, charge -4, SMILES NC1=NC=NC2=C1N=CN2[C@@H]1O[C@H](COP(=O)([O-])OP(=O)([O-])OP(=O)([O-])[O-])[C@@H](O)[C@H]1O
- delta-hexenoic acid (MNXM48986; chebi:180388), C6H10O2, charge 0, SMILES C=CCCCC(=O)O
- ACP (MNXM740696; seedM:cpd11493)

The same reaction in each source database:
- ModelSEED rxn42266: ATP + ACP + 5-hexenoate = PPi + AMP + 5-hexenoyl-ACPs
